MNXR205445: reaction in the MetaNetX namespace

Reaction: (S)-carnitine + pentadecanoyl-CoA = O-pentadecanoylcarnitine + CoA
Mass and charge balanced.
Compounds:
- (S)-carnitine (MNXM1105736; chebi:11060), C7H15NO3, charge 0, SMILES C[N+](C)(C)C[C@@H](O)CC(=O)[O-]
- pentadecanoyl-CoA (MNXM1370960; chebi:74309), C36H60N7O17P3S, charge -4, SMILES CCCCCCCCCCCCCCC(=O)SCCNC(=O)CCNC(=O)[C@H](O)C(C)(C)COP(=O)([O-])OP(=O)([O-])OC[C@H]1O[C@@H](N2C=NC3=C2N=CN=C3N)[C@H](O)[C@@H]1OP(=O)([O-])[O-]
- O-pentadecanoylcarnitine (MNXM1370409; chebi:131886), C22H43NO4, charge 0, SMILES CCCCCCCCCCCCCCC(=O)OC(CC(=O)[O-])C[N+](C)(C)C
- CoA (MNXM727276; chebi:57287), C21H32N7O16P3S, charge -4, SMILES CC(C)(COP(=O)([O-])OP(=O)([O-])OC[C@H]1O[C@@H](N2C=NC3=C2N=CN=C3N)[C@H](O)[C@@H]1OP(=O)([O-])[O-])[C@@H](O)C(=O)NCCC(=O)NCCS

The same reaction in each source database:
- VMH HMR_2800: Coenzyme A + pendtadenoyl carnitine => L-Carnitine + pentadecanoyl Coenzyme A
- VMH PTDCACRNCPT1: L-Carnitine + pentadecanoyl Coenzyme A => Coenzyme A + pendtadenoyl carnitine
- VMH PTDCACRNCPT2: Coenzyme A + pendtadenoyl carnitine => L-Carnitine + pentadecanoyl Coenzyme A
